Organism: Homo sapiens

Causal relations, from stimulus to outcome:
Interferon-type-I (protein family: IFNA1, IFNA2, IFNA10, IFNA7, IFNA21, IFNA5, IFNA14, IFNA17, IFNB1, IFNW1, IFNA6, IFNA4, IFNA16, IFNA8, IFNK) [extracellular] up-regulates the activity of IFNAR (complex) [receptor] by binding.
  Evidence (PMID 11278538; Homo sapiens): Interferons have antiviral, antigrowth and immunomodulatory effects. The human type I interferons, IFN-alpha, IFN-beta, and IFN-omega, induce somewhat different cellular effects but act through a common receptor complex, IFNAR, composed of subunits IFNAR-1 and IFNAR-2. Human IFNAR-2 binds all type I IFNs but with lower affinity and different specificity than the IFNAR complex. Human IFNAR-1 has low intrinsic binding of human IFNs but strongly affects the affinity and differential ligand specificity of the IFNAR complex.

PAMPs (stimulus) [extracellular] up-regulates TLRs (protein family) [receptor] (indirect).
  Evidence (PMID 20404851; Homo sapiens): the discovery of Toll-like receptors (TLRs) in the mid-1990s showed that pathogen recognition by the innate immune system is instead actually specific, relying on germline-encoded pattern-recognition receptors (PRRs) that have evolved to detect components of foreign pathogens referred to as pathogen-associated molecular patterns (PAMPs)

PAMPs (stimulus) [extracellular] up-regulates the activity of AIM2 inflammasome (complex) (indirect).
  Evidence (PMID 16037825): Among these sensors, members of the evolutionary conserved NLRs, together with AIM2 and pyrin, can assemble into a multimeric protein complex that is called the inflammasome (see poster).  An inflammasome assembles in response to a diverse range of pathogen-associated or danger-associated molecular patterns (PAMPs or DAMPs). The inflammasome platform leads to activation of caspase-1 through proximity-induced self-cleavage

PAMPs (stimulus) [extracellular] up-regulates the activity of NLRP3 inflammasome (complex) (indirect).
  Evidence (PMID 16037825): Among these sensors, members of the evolutionary conserved NLRs, together with AIM2 and pyrin, can assemble into a multimeric protein complex that is called the inflammasome (see poster).  An inflammasome assembles in response to a diverse range of pathogen-associated or danger-associated molecular patterns (PAMPs or DAMPs). The inflammasome platform leads to activation of caspase-1 through proximity-induced self-cleavage

PAMPs (stimulus) [extracellular] up-regulates the activity of NLRP1 inflammasome (complex) (indirect).
  Evidence (PMID 16037825): Among these sensors, members of the evolutionary conserved NLRs, together with AIM2 and pyrin, can assemble into a multimeric protein complex that is called the inflammasome (see poster).  An inflammasome assembles in response to a diverse range of pathogen-associated or danger-associated molecular patterns (PAMPs or DAMPs). The inflammasome platform leads to activation of caspase-1 through proximity-induced self-cleavage

PAMPs (stimulus) [extracellular] up-regulates the activity of NLRC4 inflammasome (complex) (indirect).
  Evidence (PMID 16037825): Among these sensors, members of the evolutionary conserved NLRs, together with AIM2 and pyrin, can assemble into a multimeric protein complex that is called the inflammasome (see poster).  An inflammasome assembles in response to a diverse range of pathogen-associated or danger-associated molecular patterns (PAMPs or DAMPs). The inflammasome platform leads to activation of caspase-1 through proximity-induced self-cleavage

DAMPS (stimulus) [extracellular] up-regulates the activity of TLRs (protein family) [receptor] by binding.
  Evidence (PMID 25644504; Homo sapiens): The innate immune system is present in almost all multicellular organisms and its activation occurs in response to pathogens or tissue injury via pattern-recognition receptors (PRRs) that recognize pathogen-associated molecular patterns (PAMPs) or danger-associated molecular patterns (DAMPs)

Viral_dsRNA (stimulus) up-regulates EIF2AK2 (indirect).
  Evidence (PMID 31226023; Homo sapiens): PKR is an interferon-stimulated gene (ISG) activated by binding of double-stranded RNA (dsRNA), a common intermediate during the replication of DNA and RNA viruses.

IFNAR (complex: IFNAR1, IFNAR2) [receptor] up-regulates the activity of JAK1 by binding.
  Evidence (PMID 15120645; Homo sapiens): Despite signaling through distinct receptor complexes, type I IFNs and IFN-lambda activate similar signaling events and biological activities, consistent with their common ability to mediate an antiviral state in cells (Fig. 6). In both cases, receptor engagement leads via the activation of the Jak kinases Jak1 and Tyk2 to the activation of the IFN-stimulated gene factor 3 (ISGF3) transcription complex, composed of latent transcriptional factors of the Signal Transducers and Activators of Transcription (STAT) family, Stat1 and Stat2, and of the interferon regulatory factor (IRF) IRF9 (ISGF3g or p48).

IFNAR (complex) [receptor] up-regulates the activity of PI3K (complex) by binding.
  Evidence (PMID 21631354; Homo sapiens): These results indicate that NF-κB activation by IFN via the PI3K pathway is distinct from the ISRE-driven mechanism in regulating gene expression. Activation of PI3K/AKT by IFN has also been described through the insulin receptor substrate 1 (Uddin and others 1997) and through the direct interaction of PI3K with IFNAR1, which also leads to induction of NF-κB activity

IFNAR (complex) [receptor] up-regulates the activity of TYK2 by binding.
  Evidence (PMID 15120645; Homo sapiens): Despite signaling through distinct receptor complexes, type I IFNs and IFN-lambda activate similar signaling events and biological activities, consistent with their common ability to mediate an antiviral state in cells (Fig. 6). In both cases, receptor engagement leads via the activation of the Jak kinases Jak1 and Tyk2 to the activation of the IFN-stimulated gene factor 3 (ISGF3) transcription complex, composed of latent transcriptional factors of the Signal Transducers and Activators of Transcription (STAT) family, Stat1 and Stat2, and of the interferon regulatory factor (IRF) IRF9 (ISGF3g or p48).

TLRs (protein family: TLR4, TLR3, TLR5, TLR2, TLR1, TLR10, TLR9, TLR8, TLR7, TLR6) [receptor] up-regulates the activity of TICAM1 by binding.
  Evidence (PMID 22664090; Mus musculus): To initiate the innate immune response, Toll-like receptors (TLRs) associate with cytoplasmic adaptor proteins through TIR (Toll/interleukin-1 receptor) domain interactions. The four principal signaling adaptor proteins include MyD88, MAL, TRIF and TRAM, and the fifth protein SARM, involved in negative regulation of TLR pathways, is usually considered a part of the TIR domain-containing adaptor protein group

TLRs (protein family) [receptor] up-regulates the activity of MYD88 by binding.
  Evidence (PMID 22664090; Mus musculus): To initiate the innate immune response, Toll-like receptors (TLRs) associate with cytoplasmic adaptor proteins through TIR (Toll/interleukin-1 receptor) domain interactions. The four principal signaling adaptor proteins include MyD88, MAL, TRIF and TRAM, and the fifth protein SARM, involved in negative regulation of TLR pathways, is usually considered a part of the TIR domain-containing adaptor protein group

EIF2AK2 (Interferon-induced, double-stranded RNA-activated protein kinase) up-regulates the activity of NLRC4 inflammasome (complex) by binding.
  Evidence (PMID 22801494; Homo sapiens, HEK-293 cell): Here we identify a role for double-stranded RNA-dependent protein kinase (PKR, also known as EIF2AK2) in inflammasome activation. PKR physically interacts with several inflammasome components, including NOD-like receptor (NLR) family pyrin domain-containing 3 (NLRP3), NLRP1, NLR family CARD domain-containing protein 4 (NLRC4), absent in melanoma 2 (AIM2), and broadly regulates inflammasome activation.

EIF2AK2 up-regulates the activity of AIM2 inflammasome (complex) by binding.
  Evidence (PMID 22801494; Homo sapiens, HEK-293 cell): Here we identify a role for double-stranded RNA-dependent protein kinase (PKR, also known as EIF2AK2) in inflammasome activation. PKR physically interacts with several inflammasome components, including NOD-like receptor (NLR) family pyrin domain-containing 3 (NLRP3), NLRP1, NLR family CARD domain-containing protein 4 (NLRC4), absent in melanoma 2 (AIM2), and broadly regulates inflammasome activation.

EIF2AK2 up-regulates the activity of NLRP3 inflammasome (complex) by binding.
  Evidence (PMID 22801494; Homo sapiens, HEK-293 cell): Here we identify a role for double-stranded RNA-dependent protein kinase (PKR, also known as EIF2AK2) in inflammasome activation. PKR physically interacts with several inflammasome components, including NOD-like receptor (NLR) family pyrin domain-containing 3 (NLRP3), NLRP1, NLR family CARD domain-containing protein 4 (NLRC4), absent in melanoma 2 (AIM2), and broadly regulates inflammasome activation.

EIF2AK2 up-regulates the activity of NLRP1 inflammasome (complex) by binding.
  Evidence (PMID 22801494; Homo sapiens, HEK-293 cell): Here we identify a role for double-stranded RNA-dependent protein kinase (PKR, also known as EIF2AK2) in inflammasome activation. PKR physically interacts with several inflammasome components, including NOD-like receptor (NLR) family pyrin domain-containing 3 (NLRP3), NLRP1, NLR family CARD domain-containing protein 4 (NLRC4), absent in melanoma 2 (AIM2), and broadly regulates inflammasome activation.

EIF2AK2 up-regulates Immune_response (phenotype) (indirect).
  Evidence (PMID 27712625; Homo sapiens): The activated kinases then phosphorylate the signal transducers and transcription factors STAT1 and STAT2, which form a complex with IRF9 (ISGF3) that enters the nucleus to transactivate promoters of an antiviral gene expression program. Genes that are specifically upregulated by IFNs are collectively called ISGs (IFN-stimulated genes). The kinase PKR is an ISG product acting as a signaling PRR on one hand (see earlier), but its main function in antiviral defense is the inhibition of protein synthesis.PKR has a broad antiviral spectrum.

AIM2 inflammasome (complex: AIM2, CASP1, PYCARD) up-regulates the activity of Caspase 1 complex (complex) by cleavage.
  Evidence (PMID 30288079): Canonical inflammasomes form activation platforms for caspase-1. Their assembly depends on some dedicated cytosolic PRRs from the nucleotide-binding domain leucin-rich repeat (NLR) family including NLR and pyrin domain containing receptor 1 (NLRP1), NLRP3, and NLR and caspase recruitment domain containing receptor 4 (NLRC4); the AIM2-like receptors (ALR) family including absent in melanoma 2 (AIM2); or the tripartite motif (TRIM) family including pyrin.

AIM2 inflammasome (complex) up-regulates Pyroptosis (phenotype) (indirect).
  Evidence (PMID 30166988; Homo sapiens): Once activated by a ligand, inflammasomes lead to the activation of a caspase. Activated caspases allow the release of mature forms of interleukin-1β and interleukin-18 and trigger a specific pro-inflammatory cell death termed pyroptosis. Accumulating data suggest that inflammasomes, mainly NLRP3, NLRP1, and AIM2, are involved in the generation of tissue damage and immune dysfunction after trauma.

NLRC4 inflammasome (complex: CASP1, NAIP, NLRC4, PYCARD) up-regulates Pyroptosis (phenotype) (indirect).
  Evidence (PMID 30166988; Homo sapiens): Once activated by a ligand, inflammasomes lead to the activation of a caspase. Activated caspases allow the release of mature forms of interleukin-1β and interleukin-18 and trigger a specific pro-inflammatory cell death termed pyroptosis. Accumulating data suggest that inflammasomes, mainly NLRP3, NLRP1, and AIM2, are involved in the generation of tissue damage and immune dysfunction after trauma.

NLRC4 inflammasome (complex) up-regulates the activity of Caspase 1 complex (complex) by cleavage.
  Evidence (PMID 30288079): Canonical inflammasomes form activation platforms for caspase-1. Their assembly depends on some dedicated cytosolic PRRs from the nucleotide-binding domain leucin-rich repeat (NLR) family including NLR and pyrin domain containing receptor 1 (NLRP1), NLRP3, and NLR and caspase recruitment domain containing receptor 4 (NLRC4); the AIM2-like receptors (ALR) family including absent in melanoma 2 (AIM2); or the tripartite motif (TRIM) family including pyrin.

NLRP1 inflammasome (complex: CASP1, NLRP1, PYCARD) up-regulates the activity of Caspase 1 complex (complex) by cleavage.
  Evidence (PMID 30288079): Canonical inflammasomes form activation platforms for caspase-1. Their assembly depends on some dedicated cytosolic PRRs from the nucleotide-binding domain leucin-rich repeat (NLR) family including NLR and pyrin domain containing receptor 1 (NLRP1), NLRP3, and NLR and caspase recruitment domain containing receptor 4 (NLRC4); the AIM2-like receptors (ALR) family including absent in melanoma 2 (AIM2); or the tripartite motif (TRIM) family including pyrin.

NLRP1 inflammasome (complex) up-regulates Pyroptosis (phenotype) (indirect).
  Evidence (PMID 30166988; Homo sapiens): Once activated by a ligand, inflammasomes lead to the activation of a caspase. Activated caspases allow the release of mature forms of interleukin-1β and interleukin-18 and trigger a specific pro-inflammatory cell death termed pyroptosis. Accumulating data suggest that inflammasomes, mainly NLRP3, NLRP1, and AIM2, are involved in the generation of tissue damage and immune dysfunction after trauma.

NLRP3 inflammasome (complex: CASP1, NLRP3, PYCARD) up-regulates Pyroptosis (phenotype) (indirect).
  Evidence (PMID 30166988; Homo sapiens): Once activated by a ligand, inflammasomes lead to the activation of a caspase. Activated caspases allow the release of mature forms of interleukin-1β and interleukin-18 and trigger a specific pro-inflammatory cell death termed pyroptosis. Accumulating data suggest that inflammasomes, mainly NLRP3, NLRP1, and AIM2, are involved in the generation of tissue damage and immune dysfunction after trauma.

NLRP3 inflammasome (complex) up-regulates Inflammation (phenotype) (indirect).
  Evidence (PMID 32133002; Homo sapiens): Both the NLRP3 inflammasome activation and the subsequent inflammation play significant roles in defending against viral infections. However, aberrant NLRP3 inflammasome activation or chronic inflammation can also lead to severe pathological injury. Accordingly, activation of the NLRP3 inflammasome and its associated inflammation is a double-edged sword for host to defense viral infection. Modulating the NLRP3 inflammasome activity can prove to be a promising strategy for the intervention of viral diseases.

NLRP3 inflammasome (complex) up-regulates the activity of Caspase 1 complex (complex) by cleavage.
  Evidence (PMID 30288079): Canonical inflammasomes form activation platforms for caspase-1. Their assembly depends on some dedicated cytosolic PRRs from the nucleotide-binding domain leucin-rich repeat (NLR) family including NLR and pyrin domain containing receptor 1 (NLRP1), NLRP3, and NLR and caspase recruitment domain containing receptor 4 (NLRC4); the AIM2-like receptors (ALR) family including absent in melanoma 2 (AIM2); or the tripartite motif (TRIM) family including pyrin.

JAK1 (Tyrosine-protein kinase JAK1) up-regulates the activity of ISGF3 complex (complex) by phosphorylation.
  Evidence (PMID 15120645; Homo sapiens): Despite signaling through distinct receptor complexes, type I IFNs and IFN-lambda activate similar signaling events and biological activities, consistent with their common ability to mediate an antiviral state in cells (Fig. 6). In both cases, receptor engagement leads via the activation of the Jak kinases Jak1 and Tyk2 to the activation of the IFN-stimulated gene factor 3 (ISGF3) transcription complex, composed of latent transcriptional factors of the Signal Transducers and Activators of Transcription (STAT) family, Stat1 and Stat2, and of the interferon regulatory factor (IRF) IRF9 (ISGF3g or p48).

TYK2 (Non-receptor tyrosine-protein kinase TYK2) up-regulates the activity of ISGF3 complex (complex) by phosphorylation.
  Evidence (PMID 15120645; Homo sapiens): Despite signaling through distinct receptor complexes, type I IFNs and IFN-lambda activate similar signaling events and biological activities, consistent with their common ability to mediate an antiviral state in cells (Fig. 6). In both cases, receptor engagement leads via the activation of the Jak kinases Jak1 and Tyk2 to the activation of the IFN-stimulated gene factor 3 (ISGF3) transcription complex, composed of latent transcriptional factors of the Signal Transducers and Activators of Transcription (STAT) family, Stat1 and Stat2, and of the interferon regulatory factor (IRF) IRF9 (ISGF3g or p48).

TICAM1 (TIR domain-containing adapter molecule 1) up-regulates the activity of RIPK1 by binding.
  Evidence (PMID 20404851; Homo sapiens): TRIF also recruits the adaptor RIP1 through the distinct RIP homotypic interaction motif. RIP1 undergoes K63-linked polyubiquitination after stimulation by TLR3 agonists, and this modification is required for NF-_B activation.

MYD88 (Myeloid differentiation primary response protein MyD88) up-regulates the activity of TRAF3 by binding.
  Evidence (PMID 16306937; Mus musculus, myeloid cell line): Using MyD88 as a prototypical adaptor, we identified TNF receptor-associated factor 3 (TRAF3) as a new component of TIR signalling complexes that is recruited along with TRAF6.

MYD88 up-regulates the activity of TRAF6 by binding.
  Evidence (PMID 28404732; Homo sapiens): In innate immunity, nearly all Toll-like receptors (TLRs), as well as the receptors of the interleukin 1 (IL-1) family of cytokines, initiate signaling by recruiting the adaptor protein MyD88. This is followed by the interaction of IL-1-receptor (IL-R)-associated kinase 4 (IRAK4) with MyD88 and then the interaction of other IRAK family members with IRAK4, to form an oligomeric complex, termed the Myddosome (8, 9). IRAK1 and IRAK2 can then interact with TRAF6 (10, 11) and induce TRAF6 dimerization (12), which triggers the activation of its E3 ligase activity

PI3K (complex: PIK3R1, PIK3CA) up-regulates the activity of AKT (protein family) by phosphorylation.
  Evidence (PMID 15526160; Homo sapiens): C-Kit promotes survival via PI3-kinase-dependent activation of Akt and phosphorylation of Bad, a pro-apoptotic molecule, at S136 in vivo.

Caspase 1 complex (complex: CASP1) up-regulates the activity of IL1B [extracellular] by cleavage at Asp27 (DDLFFEAdGPKQMKC), Asp116 (DNEAYVHdAPVRSLN).
  Evidence (PMID 1919001; in vitro): IL-1 converting enzyme (ICE) specifically cleaves the human IL-1 beta precursor at two sequence-related sites: Asp27-Gly28 (site 1) and Asp116-Ala117 (site 2). Cleavage at Asp116-Ala117 results in the generation of mature, biologically active IL-1 beta.

Caspase 1 complex (complex) up-regulates the activity of IL18 [extracellular] by cleavage at Asp36 (DDENLESdYFGKLES).
  Evidence (PMID 9334240; Homo sapiens, THP-1 cell): We also found two precursor hIL-18 (prohIL-18)-processing activities in the cytosol of THP.1 cells. These activities were blocked separately by the caspase inhibitors Ac-YVAD-CHO and Ac-DEVD-CHO. Further analyses of the partially purified enzymes revealed that one is caspase-1, which cleaves prohIL-18 at the Asp36-Tyr37 site to generate the mature hIL-18, and the other is caspase-3, which cleaves both precursor and mature hIL-18 at Asp71-Ser72 and Asp76-Asn77 to generate biologically inactive products.

Caspase 1 complex (complex) up-regulates the activity of GSDMD by cleavage at Asp275 (CLHNFLTdGVPAEGA).
  Evidence (PMID 26375003; Homo sapiens, HEK-293 cell): Co-expression of GSDMD with caspase-1, 4, 5 or 11 but not apoptotic caspases (caspase-2, 8 and 9) in 293T cells induced the same cleavage of GSDMD inflammatory caspases specifically cleave GSDMD after the 272FLTD275 (or 273LLSD276) sequence  

GSDMD (Gasdermin-D) up-regulates Pyroptosis (phenotype) (indirect); regulator modified by cleavage:Asp275.
  Evidence (PMID 26375003): These results establish that proteolytic cleavage at Asp275 in GSDMDis sufficient to instructmammalian cells to undergo pyroptosis

TRAF3 (TNF receptor-associated factor 3) up-regulates the activity of TBK1 by binding.
  Evidence (PMID 24622840; Homo sapiens): MAVS also interacts with STING that locates at the ER (endoplasmic reticulum), and induces the ubiquitination and dimerization of STING. The activated STING recruits TBK1 and IRF3 and contributes to the phosphorylation of IRF3 mediated by TBK1.

RIPK1 (Receptor-interacting serine/threonine-protein kinase 1) up-regulates the activity of IKK-complex (complex) by binding.
  Evidence (PMID 10795740; Mus musculus, fibroblast): We found that TNF-R1-mediated IKK activation requires both RIP and TRAF2 proteins. Although TRAF2 or RIP can be independently recruited to the TNF-R1 complex, neither one of them alone is capable of transducing the TNF signal that leads to IKK activation

TRAF6 (TNF receptor-associated factor 6) up-regulates the activity of MAP3K7 by ubiquitination at Lys34 (NFEEIDYkEIEVEEV).
  Evidence (PMID 18758450; Homo sapiens): Intriguingly, TGF-beta-induced TRAF6-mediated Lys 63-linked polyubiquitylation of TAK1 Lys 34 correlates with TAK1 activation. Our data show that TGF-beta specifically activates TAK1 through interaction of TbetaRI with TRAF6, whereas activation of Smad2 is not dependent on TRAF6.

ISGF3 complex (complex: STAT1, STAT2, IRF9) increases the expression of EIF2AK2 by transcriptional regulation (indirect).
  Evidence (PMID 27712625; Homo sapiens): The activated kinases then phosphorylate the signal transducers and transcription factors STAT1 and STAT2, which form a complex with IRF9 (ISGF3) that enters the nucleus to transactivate promoters of an antiviral gene expression program. Genes that are specifically upregulated by IFNs are collectively called ISGs (IFN-stimulated genes). The kinase PKR is an ISG product acting as a signaling PRR on one hand (see earlier), but its main function in antiviral defense is the inhibition of protein synthesis.PKR has a broad antiviral spectrum.

AKT (protein family: AKT1, AKT2, AKT3) up-regulates IKK-complex (complex) by phosphorylation.
  Evidence (PMID 19609947; Homo sapiens, thymoma cell): Although there are likely to be multiple levels of crosstalk between the pi3k-akt and nf-kb pathways, one mechanism has been attributed to direct phosphorylation of the amino acid residue t23 on ikb kinase alfa (ikkalfa) by akt, thereby leading to activation of this kinase upstream of nf-kb akt mediates ikkalpha phosphorylation at threonine 23 akt transiently associates in vivo with ikk and induces ikk activation. Akt mediates ikkalfa phosphorylation at threonine 23.Akt phosphorylates ikkalpha on t23, and this phosphorylation event is a prerequisite for the phosphorylation of p65 at s534 by ikkalpha and beta

MAP3K7 (Mitogen-activated protein kinase kinase kinase 7) up-regulates the activity of IKK-complex (complex) by phosphorylation.
  Evidence (PMID 21232017; Homo sapiens): Tak1 become activated and then phosphorilates and activates ikk2 whic in turn now phosphorylates ikba, marking it for k48-ubiquitination and proteasomal degradation.

TBK1 (Serine/threonine-protein kinase TBK1) up-regulates AKT (protein family) by phosphorylation at Ser473 (RPHFPQFsYSASGTA).
  Evidence (PMID 21329883; Homo sapiens): Upon mitogen stimulation, triggering of the innate immune response, re-exposure to glucose, or oncogene activation, tbk1 is recruited to the exocyst, where it activates akt. Akt is a direct tbk1 substrate that connects tbk1 to prosurvival signaling.

TBK1 up-regulates the activity of NfKb-p65/p50 (complex) [nuclear factor] by phosphorylation.
  Evidence (PMID 15489227; Homo sapiens): Constitutive and interleukin-1-inducible Phosphorylation of p65 NF-{kappa}B at Serine 536 Is Mediated by Multiple Protein Kinases Including I{kappa}B Kinase (IKK)-{alpha}, IKK{beta}, IKK{epsilon}, TRAF Family Member-Associated (TANK)-binding Kinase 1 (TBK1). Overexpressed ikkepsilon and tbk1 phosphorylate ser-536 in vivo and in vitro.

TBK1 up-regulates the activity of IRF3 [nuclear factor] by phosphorylation at Ser405 (SHPLSLTsDQYKAYL), Ser385 (MARVGGAsSLENTVD), Ser396 (NTVDLHIsNSHPLSL), Thr404 (NSHPLSLtSDQYKAY), Ser386 (ARVGGASsLENTVDL), Ser398 (VDLHISNsHPLSLTS).
  Evidence (PMID 18440553; in vitro): Virus-induced phosphoactivation of irf-3, thought to be mediated directly or indirectly by ikk? And/or tbk1 occurs in the c-terminal region of irf-3 at seven ser/thr residues, 385sslentvdlhisnshplslts405 (fig. 1a).Within This region, irf-3 has two phosphorylation sites: site 1 includes ser385 and ser386, whereas site 2 includes ser396, ser398, ser402, ser405, and thr404.
  Evidence (PMID 24622840; Homo sapiens): STING recruits TBK1 and IKKε and forms the TBK1-IKKε complex via the association with TRAF3. The TBK1 complex induces the phosphorylation, dimerization, and nuclear translocation of IRF3.
  Evidence (PMID 14679297; Homo sapiens, T-lymphocyte): We show that purified recombinant ikk-epsilon and tbk1 directly phosphorylate the critical serine residues in irf3 allowing its translocation into the nucleus and production of interferon type i.

IKK-complex (complex: IKBKB, CHUK, IKBKG) up-regulates NfKb-p65/p50 (complex) [nuclear factor] by phosphorylation.
  Evidence (PMID 19609947; Homo sapiens, HEK-293 cell): Our data suggest that the stimulation of nfkb by akt is dependent on the phosphorylation of p65 at s534, mediated by ikk (ikb kinase) alfa and beta.

IRF3 (Interferon regulatory factor 3) [nuclear factor] increases the expression of Interferon-type-I (protein family) [extracellular] by transcriptional regulation (indirect).
  Evidence (PMID 20610653; Mus musculus): Type 1 IFNs are induced in a cell type-specific manner through Toll-like receptor and RIG-I-like receptor pathways, both of which activate interferon regulatory factors (IRFs) and nuclear factor _B (NF-_B) transcription factors.

IRF3 [nuclear factor] up-regulates Immune_response (phenotype) (indirect).
  Evidence (PMID 12692549; Homo sapiens): The transcription factors interferon regulatory factor 3 (IRF3) and NF-B are required for the expression of many genes involved in the innate immune response.

NfKb-p65/p50 (complex: NFKB1, RELA) [nuclear factor] increases the expression of TNF [extracellular] by transcriptional regulation (indirect).
  Evidence (PMID 20219869; Homo sapiens, skeletal muscle): Once in the nucleus, NF-kB can induce the transcription of iNOS, TNF-alpha, and IL-1, which may then promote further NF-kB activation, as well as elevate the expression of other inflammatory mediators such as CCL2 and IL-6.

NfKb-p65/p50 (complex) [nuclear factor] increases the expression of Interferon-type-I (protein family) [extracellular] by transcriptional regulation (indirect).
  Evidence (PMID 20610653; Mus musculus): Type 1 IFNs are induced in a cell type-specific manner through Toll-like receptor and RIG-I-like receptor pathways, both of which activate interferon regulatory factors (IRFs) and nuclear factor _B (NF-_B) transcription factors.

NfKb-p65/p50 (complex) [nuclear factor] increases the expression of CCL2 [extracellular] by transcriptional regulation (indirect).
  Evidence (PMID 20219869; Homo sapiens, skeletal muscle): Once in the nucleus, NF-kB can induce the transcription of iNOS, TNF-alpha, and IL-1, which may then promote further NF-kB activation, as well as elevate the expression of other inflammatory mediators such as CCL2 and IL-6.

NfKb-p65/p50 (complex) [nuclear factor] increases the expression of NLRP3 inflammasome (complex) by transcriptional regulation (indirect).
  Evidence (PMID 28531279; Homo sapiens): The activation of NLRP3 inflammasomes in macrophages requires two stimuli. The first signal, called priming, is provided by an inflammatory stimulus such as TLRs and TNF-α receptor (TNFR) that leads to NF-κB-mediated NLRP3 expression and post-translational modifications of NLRP3

NfKb-p65/p50 (complex) [nuclear factor] up-regulates Inflammation (phenotype) (indirect).
  Evidence (PMID 20457564; Homo sapiens): The nuclear factor NF-kappaB pathway has long been considered a prototypical proinflammatory signaling pathway, largely based on the role of NF-kappaB in the expression of proinflammatory genes including cytokines, chemokines, and adhesion molecules.

NfKb-p65/p50 (complex) [nuclear factor] up-regulates Immune_response (phenotype) (indirect).
  Evidence (PMID 12692549; Homo sapiens): The transcription factors interferon regulatory factor 3 (IRF3) and NF-B are required for the expression of many genes involved in the innate immune response.

Genes: AIM2, AKT1, AKT2, AKT3, CASP1, CCL2, CHUK, EIF2AK2, GSDMD, IFNA1, IFNA10, IFNA14, IFNA16, IFNA17, IFNA2, IFNA21, IFNA4, IFNA5, IFNA6, IFNA7, IFNA8, IFNAR1, IFNAR2, IFNB1, IFNK, IFNW1, IKBKB, IKBKG, IL18, IL1B, IRF3, IRF9, JAK1, MAP3K7, MYD88, NAIP, NFKB1, NLRC4, NLRP1, NLRP3, PIK3CA, PIK3R1, PYCARD, RELA, RIPK1, STAT1, STAT2, TBK1, TICAM1, TLR1, TLR10, TLR2, TLR3, TLR4, TLR5, TLR6, TLR7, TLR8, TLR9, TNF, TRAF3, TRAF6, TYK2

Pathway: Inflammosome Activation
SIGNOR pathway: SIGNOR-Inflammosome

[from Wikipedia] Inflammasomes are cytosolic multiprotein oligomers of the innate immune system responsible for the activation of inflammatory responses.[1][2] Activation and assembly of the inflammasome promotes proteolytic cleavage, maturation and secretion of pro-inflammatory cytokines interleukin 1β (IL-1β) and interleukin 18 (IL-18), as well as cleavage of Gasdermin-D.[2][3] The N-terminal fragment resulting from this cleavage induces a pro-inflammatory form of programmed cell death distinct from apoptosis, referred to as pyroptosis, and is responsible for secretion of the mature cytokines, presumably through the formation of pores in the plasma membrane.